Reaction: 7alpha,26-Dihydroxy-4-cholesten-3-one + 2 Oxygen + 2 NADPH + 2 H+ <=> 7alpha-Hydroxy-3-oxo-4-cholestenoate + 2 NADP+ + 3 H2O
KEGG reaction R08725

## Equation
7alpha,26-Dihydroxy-4-cholesten-3-one + 2 Oxygen + 2 NADPH + 2 H+ <=> 7alpha-Hydroxy-3-oxo-4-cholestenoate + 2 NADP+ + 3 H2O

## Compounds
- H2O (C00001, H2O)
- NADPH (C00005, C21H30N7O17P3)
- NADP+ (C00006, C21H29N7O17P3)
- Oxygen (C00007, O2)
- H+ (C00080, H)
- 7alpha,26-Dihydroxy-4-cholesten-3-one (C17336, C27H44O3)
- 7alpha-Hydroxy-3-oxo-4-cholestenoate (C17337, C27H42O4)

## Substrate-product pairs
- NADPH / NADP+ (RC00001)
- 7alpha,26-Dihydroxy-4-cholesten-3-one / 7alpha-Hydroxy-3-oxo-4-cholestenoate (RC00463)

## Pathways
- Primary bile acid biosynthesis (map00120)

## Comment
- intermediate (26-aldehyde)
